# OTC
Type: protein
Organism: Homo sapiens
Identifier: P00480
Protein name: Ornithine transcarbamylase, mitochondrial

Curated causal relations that act on it:
NCOA1 (Nuclear receptor coactivator 1) increases the expression of OTC by transcriptional regulation (indirect).
  Evidence (PMID 16891307; Homo sapiens, Hep-G2 cell): Overexpression of SRC1 and PGC1alpha by recombinant adenoviruses led to a significant up-regulation of well characterized HNF4alpha-dependent genes (ApoCIII, ApoAV, PEPCK, AldoB, OTC, and CYP7A1) and forced HepG2 cells toward a more differentiated phenotype as demonstrated by increased ureogenic rate.

PPARGC1A (Peroxisome proliferator-activated receptor gamma coactivator 1-alpha) increases the expression of OTC by transcriptional regulation (indirect).
  Evidence (PMID 16891307; Homo sapiens, Hep-G2 cell): Overexpression of SRC1 and PGC1alpha by recombinant adenoviruses led to a significant up-regulation of well characterized HNF4alpha-dependent genes (ApoCIII, ApoAV, PEPCK, AldoB, OTC, and CYP7A1) and forced HepG2 cells toward a more differentiated phenotype as demonstrated by increased ureogenic rate.